# Carbonic acid
KEGG compound C01353
Also called: Dihydrogen carbonate; H2CO3

[Properties]
- Formula: H2CO3
- Exact mass: 62.0004
- Mol weight: 62.02

[Reactions]
- Carbonic acid <=> CO2 + H2O (R00132, EC 4.2.1.1)
- Terephthalate + H2O <=> Benzoate + Carbonic acid (R07835)

[Pathways]
- Proximal tubule bicarbonate reclamation (map04964)
- Collecting duct acid secretion (map04966)
- Salivary secretion (map04970)
- Gastric acid secretion (map04971)
- Pancreatic secretion (map04972)
- Bile secretion (map04976)

[Comment]
- Bicarbonate (conjugate base)

[Cross-references]
- CAS: 463-79-6
- PubChem: 4557
- ChEBI: 28976
- PDB-CCD: BCT[PDBj] CO3[PDBj]
- J-GLOBAL: J148.096K
